Citrate cycle (TCA cycle) in Clostridium acetobutylicum ATCC 824
Subsystem of OptFlux repository model iCAC490, a genome-scale metabolic model of Clostridium acetobutylicum ATCC 824. It holds 2 reactions and 1 gene.

1. acetyl-CoA:oxaloacetate C-acetyltransferase (thioester-hydrolysing) (R00351), EC 2.3.3.1, 2.3.3.3
   H2O + Acetyl-CoA + Oxaloacetate -> CoA + 0.98 H+ + Citrate  (cytoplasm)
   Genes: Unassigned

2. Succinate:(acceptor) oxidoreductase (R00408), EC 1.3.99.1
   Fumarate + FADH2 -> FAD + Succinate + 0.44 H+  (cytoplasm)
   Genes: Unassigned